# hsa-miR-4264

Organism: Mus musculus
Source: miRTarBase
Content: experimentally tested microRNA to target interactions; genes are those of the organism named

Weak evidence from HITS-CLIP聽, PMID 24038734 (2):
Tmem127, Thbs1
